Pathway figure: Overexpression of NNMT in Glioma Aggravates Tumor Cell Progression: An Emerging Therapeutic Target
Paper: Overexpression of NNMT in Glioma Aggravates Tumor Cell Progression: An Emerging Therapeutic Target. Wei Sun, et al. Cancers (Basel). 2022 Jul;14(14):3538. PMC9316405, F9

Caption: Schematic overview of the role of NNMT in glioma cells. Overexpression of NNMT leads to excessive consumption of SAM and NAM in glioma cells. Methyl donor SAM drain leads to comprehensive DNA/histone demethylation, which affects the expression of a variety of tumor-associated genes such as GAP-43, Sirt1, etc. GAP43 can inhibit the formation of microtubules in glioma cell and intertumor cell network connections. In addition, NAM drain decreases NAD+, a coenzyme of various glucose metabolism enzymes, which is also deeply involved in histone deacetylation. NNMT modulates the NAD-related signaling pathway and downregulates SIRT1, which induces glioma cell apoptosis.
